Target: CLVS1
Organism: Homo sapiens
Identifier: Q8IUQ0
Protein name: Clavesin-1

Regulation collected from pathway and interaction resources:
- AR (Androgen receptor) regulates transcription of CLVS1 [HTRIdb; PMID 20610535]

Intercellular roles and location: intracellular